Biotransformation rule bt0257: Cyclic 1,2-epoxide -> 1-Hydroxyaromatic (EAWAG-BBD)

Aerobic Likelihood: Very likely
EAWAG-BBD Reaction(s):
- 1-Hydroxypyrene-6,7-oxide (Oc1ccc2ccc3C4OC4C=C4C=Cc1c2c34) => 1,6-Dihydroxypyrene (Oc1ccc2ccc3c(O)ccc4ccc1c2c34); catalysed by no enzyme named; reference: Wunder T, Marr J, Kremer S, Sterner O, Anke H. Arch Microbiol (1997) 167(5): 310-6.
- 1-Hydroxypyrene-7,8-oxide (Oc1ccc2C=CC3=CC4OC4c4ccc1c2c34) => 1,8-Dihydroxypyrene (Oc1ccc2ccc3ccc(O)c4ccc1c2c34); catalysed by no enzyme named; reference: Wunder T, Marr J, Kremer S, Sterner O, Anke H. Arch Microbiol (1997) 167(5): 310-6.
- 1-Methoxypyrene-6,7-oxide (COc1ccc2ccc3C4OC4C=C4C=Cc1c2c34) => 1-Hydroxy-6-methoxypyrene (COc1ccc2ccc3c(O)ccc4ccc1c2c34); catalysed by no enzyme named; reference: Wunder T, Marr J, Kremer S, Sterner O, Anke H. Arch Microbiol (1997) 167(5): 310-6.
- Phenanthrene-1,2-oxide => 1-Phenanthrol (Oc1cccc2c1ccc1ccccc21); catalysed by no enzyme named; reference: Narro ML, Cerniglia CE, Van Baalen C, Gibson DT. Appl Environ Microbiol (1992) 58(4): 1351-9.
- Phenanthrene-1,2-oxide => 2-Phenanthrol (Oc1ccc2c(ccc3ccccc23)c1); catalysed by no enzyme named; reference: Casillas RP, Crow SA Jr, Heinze TM, Deck J, Cerniglia CE. J Ind Microbiol (1996) 16(4): 205-15.
- Phenanthrene-3,4-oxide (O1C2C=Cc3ccc4ccccc4c3C12) => 3-Phenanthrol (Oc1ccc2ccc3ccccc3c2c1); catalysed by no enzyme named; reference: Sutherland JB, Selby AL, Freeman JP, Evans FE, Cerniglia CE. Appl Environ Microbiol (1991) 57(11): 3310-6.
- Phenanthrene-3,4-oxide (O1C2C=Cc3ccc4ccccc4c3C12) => 4-Phenanthrol (Oc1cccc2ccc3ccccc3c12); catalysed by no enzyme named; reference: Sutherland JB, Selby AL, Freeman JP, Evans FE, Cerniglia CE. Appl Environ Microbiol (1991) 57(11): 3310-6.
- Phenanthrene-9,10-oxide (O1C2C1c1ccccc1-c1ccccc21) => 9-Phenanthrol (Oc1cc2ccccc2c2ccccc12); catalysed by no enzyme named; reference: Sutherland JB, Freeman JP, Selby AL, Fu PP, Miller DW, Cerniglia CE. Arch Microbiol (1990) 154(3): 260-6.
- Pyrene-1,2-oxide (O1C2C=C3C=Cc4cccc5ccc(C12)c3c45) => 1-Hydroxypyrene (Oc1ccc2ccc3cccc4ccc1c2c34); catalysed by no enzyme named; reference: Wunder T, Marr J, Kremer S, Sterner O, Anke H. Arch Microbiol (1997) 167(5): 310-6.
Similarities:
bt0255: vic-Dihydrodihydroxyaromatic --> vic-Dihydroxyaromatic